# Nuclear bodies;Plasma membrane
Organism: Homo sapiens
Source: HPA subcellular, additional location

Members (3):
1. INTS12, NFKBID, TNIP3